Organism: Homo sapiens

## Subunits
NAD-dependent protein deacetylase sirtuin-1 (SIRT1, UniProt Q96EB6), EC 3.5.1.-. NAD-dependent protein deacetylase that links transcriptional regulation directly to intracellular energetics and participates in the coordination of several separated cellular functions such as cell cycle, response to DNA damage, metobolism, apoptosis and autophagy. Can modulate chromatin function through deacetylation of histones and can promote alterations in the methylation of histones and DNA, leading to transcriptional repression. Deacetylates a broad range of transcription factors and coregulators, thereby regulating target gene expression positively and negatively. Serves as a sensor of the cytosolic ratio of NAD(+)/NADH which is altered by glucose deprivation and metabolic changes associated with caloric restriction. Is essential in skeletal muscle cell differentiation and in response to low nutrients mediates the inhibitory effect on skeletal myoblast differentiation which also involves 5'-AMP-activated protein kinase (AMPK) and nicotinamide phosphoribosyltransferase (NAMPT). Component of the eNoSC (energy-dependent nucleolar silencing) complex, a complex that mediates silencing of rDNA in response to intracellular energy status and acts by recruiting histone-modifying enzymes. The eNoSC complex is able to sense the energy status of cell: upon glucose starvation, elevation of NAD(+)/NADP(+) ratio activates SIRT1, leading to histone H3 deacetylation followed by dimethylation of H3 at 'Lys-9' (H3K9me2) by SUV39H1 and the formation of silent chromatin in the rDNA locus. Deacetylates 'Lys-266' of SUV39H1, leading to its activation. Inhibits skeletal muscle differentiation by deacetylating PCAF and MYOD1. Deacetylates H2A and 'Lys-26' of HIST1H1E. Deacetylates 'Lys-16' of histone H4 (in vitro). Involved in NR0B2/SHP corepression function through chromatin remodeling: Recruited to LRH1 target gene promoters by NR0B2/SHP thereby stimulating histone H3 and H4 deacetylation leading to transcriptional repression. Proposed to contribute to genomic integrity via positive regulation of telomere length; however, reports on localization to pericentromeric heterochromatin are conflicting. Proposed to play a role in constitutive heterochromatin (CH) formation and/or maintenance through regulation of the available pool of nuclear SUV39H1. Upon oxidative/metabolic stress decreases SUV39H1 degradation by inhibiting SUV39H1 polyubiquitination by MDM2. This increase in SUV39H1 levels enhances SUV39H1 turnover in CH, which in turn seems to accelerate renewal of the heterochromatin which correlates with greater genomic integrity during stress response. Deacetylates 'Lys-382' of p53/TP53 and impairs its ability to induce transcription-dependent proapoptotic program and modulate cell senescence. Deacetylates TAF1B and thereby represses rDNA transcription by the RNA polymerase I. Deacetylates MYC, promotes the association of MYC with MAX and decreases MYC stability leading to compromised transformational capability. Deacetylates FOXO3 in response to oxidative stress thereby increasing its ability to induce cell cycle arrest and resistance to oxidative stress but inhibiting FOXO3-mediated induction of apoptosis transcriptional activity; also leading to FOXO3 ubiquitination and protesomal degradation. Appears to have a similar effect on MLLT7/FOXO4 in regulation of transcriptional activity and apoptosis. Deacetylates DNMT1; thereby impairs DNMT1 methyltransferase-independent transcription repressor activity, modulates DNMT1 cell cycle regulatory function and DNMT1-mediated gene silencing. Deacetylates RELA/NF-kappa-B p65 thereby inhibiting its transactivating potential and augments apoptosis in response to TNF-alpha. Deacetylates HIF1A, KAT5/TIP60, RB1 and HIC1. Deacetylates FOXO1 resulting in its nuclear retention and enhancement of its transcriptional activity leading to increased gluconeogenesis in liver. Inhibits E2F1 transcriptional activity and apoptotic function, possibly by deacetylation. Involved in HES1- and HEY2-mediated transcriptional repression. In cooperation with MYCN seems to be involved in transcriptional repression of DUSP6/MAPK3 leading to MYCN stabilization by phosphorylation at 'Ser-62'. Deacetylates MEF2D. Required for antagonist-mediated transcription suppression of AR-dependent genes which may be linked to local deacetylation of histone H3. Represses HNF1A-mediated transcription. Required for the repression of ESRRG by CREBZF. Modulates AP-1 transcription factor activity. Deacetylates NR1H3 AND NR1H2 and deacetylation of NR1H3 at 'Lys-434' positively regulates transcription of NR1H3:RXR target genes, promotes NR1H3 proteosomal degradation and results in cholesterol efflux; a promoter clearing mechanism after reach round of transcription is proposed. Involved in lipid metabolism. Implicated in regulation of adipogenesis and fat mobilization in white adipocytes by repression of PPARG which probably involves association with NCOR1 and SMRT/NCOR2. Deacetylates ACSS2 leading to its activation, and HMGCS1. Involved in liver and muscle metabolism. Through deacteylation and activation of PPARGC1A is required to activate fatty acid oxidation in skeletel muscle under low-glucose conditions and is involved in glucose homeostasis. Involved in regulation of PPARA and fatty acid beta-oxidation in liver. Involved in positive regulation of insulin secretion in pancreatic beta cells in response to glucose; the function seems to imply transcriptional repression of UCP2. Proposed to deacetylate IRS2 thereby facilitating its insuline-induced tyrosine phosphorylation. Deacetylates SREBF1 isoform SREBP-1C thereby decreasing its stability and transactivation in lipogenic gene expression. Involved in DNA damage response by repressing genes which are involved in DNA repair, such as XPC and TP73, deacetylating XRCC6/Ku70, and faciliting recruitment of additional factors to sites of damaged DNA, such as SIRT1-deacetylated NBN can recruit ATM to initiate DNA repair and SIRT1-deacetylated XPA interacts with RPA2. Also involved in DNA repair of DNA double-strand breaks by homologous recombination and specifically single-strand annealing independently of XRCC6/Ku70 and NBN. Transcriptional suppression of XPC probably involves an E2F4:RBL2 suppressor complex and protein kinase B (AKT) signaling. Transcriptional suppression of TP73 probably involves E2F4 and PCAF. Deacetylates WRN thereby regulating its helicase and exonuclease activities and regulates WRN nuclear translocation in response to DNA damage. Deacetylates APEX1 at 'Lys-6' and 'Lys-7' and stimulates cellular AP endonuclease activity by promoting the association of APEX1 to XRCC1. Increases p53/TP53-mediated transcription-independent apoptosis by blocking nuclear translocation of cytoplasmic p53/TP53 and probably redirecting it to mitochondria. Deacetylates XRCC6/Ku70 at 'Lys-539' and 'Lys-542' causing it to sequester BAX away from mitochondria thereby inhibiting stress-induced apoptosis. Is involved in autophagy, presumably by deacetylating ATG5, ATG7 and MAP1LC3B/ATG8. Deacetylates AKT1 which leads to enhanced binding of AKT1 and PDK1 to PIP3 and promotes their activation. Proposed to play role in regulation of STK11/LBK1-dependent AMPK signaling pathways implicated in cellular senescence which seems to involve the regulation of the acetylation status of STK11/LBK1. Can deacetylate STK11/LBK1 and thereby increase its activity, cytoplasmic localization and association with STRAD; however, the relevance of such activity in normal cells is unclear. In endothelial cells is shown to inhibit STK11/LBK1 activity and to promote its degradation. Deacetylates SMAD7 at 'Lys-64' and 'Lys-70' thereby promoting its degradation. Deacetylates CIITA and augments its MHC class II transacivation and contributes to its stability. Deacteylates MECOM/EVI1. Isoform 2 is shown to deacetylate 'Lys-382' of p53/TP53, however with lower activity than isoform 1. In combination, the two isoforms exert an additive effect. Isoform 2 regulates p53/TP53 expression and cellular stress response and is in turn repressed by p53/TP53 presenting a SIRT1 isoform-dependent auto-regulatory loop. In case of HIV-1 infection, interacts with and deacetylates the viral Tat protein. The viral Tat protein inhibits SIRT1 deacetylation activity toward RELA/NF-kappa-B p65, thereby potentiates its transcriptional activity and SIRT1 is proposed to contribute to T-cell hyperactivation during infection. SirtT1 75 kDa fragment: catalytically inactive 75SirT1 may be involved in regulation of apoptosis. May be involved in protecting chondrocytes from apoptotic death by associating with cytochrome C and interfering with apoptosome assembly.
Cellular tumor antigen p53 (TP53, UniProt P04637). Acts as a tumor suppressor in many tumor types; induces growth arrest or apoptosis depending on the physiological circumstances and cell type. Involved in cell cycle regulation as a trans-activator that acts to negatively regulate cell division by controlling a set of genes required for this process. One of the activated genes is an inhibitor of cyclin-dependent kinases. Apoptosis induction seems to be mediated either by stimulation of BAX and FAS antigen expression, or by repression of Bcl-2 expression. In cooperation with mitochondrial PPIF is involved in activating oxidative stress-induced necrosis; the function is largely independent of transcription. Induces the transcription of long intergenic non-coding RNA p21 (lincRNA-p21) and lincRNA-Mkln1. LincRNA-p21 participates in TP53-dependent transcriptional repression leading to apoptosis and seem to have to effect on cell-cycle regulation. Implicated in Notch signaling cross-over. Prevents CDK7 kinase activity when associated to CAK complex in response to DNA damage, thus stopping cell cycle progression. Isoform 2 enhances the transactivation activity of isoform 1 from some but not all TP53-inducible promoters. Isoform 4 suppresses transactivation activity and impairs growth suppression mediated by isoform 1. Isoform 7 inhibits isoform 1-mediated apoptosis. Regulates the circadian clock by repressing CLOCK-ARNTL/BMAL1-mediated transcriptional activation of PER2 (PubMed:24051492).

Enzyme or complex: hSIR2-p53 complex